cis-3-oxohexadec-7-enoyl-coa (cpd16624) in ModelSEED biochemistry

Formed in:
- NAD + cis-3-hydroxyhexadec-7-enoyl-coa <=> NADH + cis-3-oxohexadec-7-enoyl-coa (rxn12273)
Consumed in:
- CoA + cis-3-oxohexadec-7-enoyl-coa <=> Acetyl-CoA + cis-tetradec-4-enoyl-coa (rxn12274)